# ADRA2C
Organism: Homo sapiens
Identifier: P18825
Protein name: Alpha-2C adrenergic receptor

Regulation collected from pathway and interaction resources:
1. DBH+SLC18A1 complex acts on ADRA2C [CellChatDB, CellPhoneDB; PMID 29733063]
2. DBH+SLC18A2 complex acts on ADRA2C [CellChatDB, CellPhoneDB; PMID 29733063]
3. DBH+SLC6A2 complex acts on ADRA2C [CellChatDB, CellPhoneDB; PMID 29733063]
4. PNMT+SLC18A1 complex acts on ADRA2C [CellChatDB, CellPhoneDB; PMID 29733063]
5. PNMT+SLC18A2 complex acts on ADRA2C [CellChatDB, CellPhoneDB; PMID 29733063]
6. Signalling regulators without a cited paper, each activates ADRA2C: DBH [HPMR, Wang]
7. Signalling regulators without a cited paper, each acts on ADRA2C: PNMT [CellPhoneDB]
8. 439260 acts on ADRA2C [Guide2Pharma; PMID 9605427, 9824686]
9. 5816 acts on ADRA2C [Guide2Pharma; PMID 9605427]
10. Binding partners, no direction known: EIF2B1 [HPRD, InnateDB; PMID 9235896]

Intercellular roles and location: cell surface, extracellular, intracellular, plasma membrane, plasma membrane transmembrane, receptor, transmembrane